Automatic matches of the figure's words to Homo sapiens gene names (unchecked): AKT1, AKT2, GSK3B, AKT3

Caption: Diagrammatic illustration of the experiment. TPPU enhanced exercise‐induced EETs concentration to up‐regulate miR‐126 expression by activating AKT/GSK3β signalling pathway, and subsequently promoting EPC functions and angiogenesis in mice after MI. EETs: epoxyeicosatrienoic acids; EPC: endothelial progenitor cell; MI: myocardial infarction; TPPU: 1‐trifluoromethoxyphenyl‐3‐(1‐propionylpiperidine‐4‐yl) urea.
Paper: TPPU enhanced exercise‐induced epoxyeicosatrienoic acid concentrations to exert cardioprotection in mice after myocardial infarction. Yuan Guo, et al. J Cell Mol Med. 2018 Mar;22(3):1489-1500. PMC5824362, Figure 8
Pathway figure: Diagrammatic illustration of the experiment
